gata6 (ZFIN:ZDB-GENE-000622-1)
GO-CAM causal activity model. Organism: Danio rerio.

Annotated activities:
- gata6 has DNA binding [PMID 24823378]
- gata6 acts causally upstream of or within digestive tract development [PMID 22609551]
- gata6 acts causally upstream of or within regulation of DNA-templated transcription [PMID 24823378]
- gata6 acts causally upstream of or within heart morphogenesis [PMID 17869240]
- gata6 acts causally upstream of or within myeloid cell differentiation [PMID 19297410]
- gata6 acts causally upstream of or within cardioblast migration to the midline involved in heart field formation [PMID 19297410]
- gata6 acts causally upstream of or within positive regulation of transcription by RNA polymerase II [PMID 19441085]
- gata6 acts causally upstream of or within liver development [PMID 17507405]